Kidney
Organism: Homo sapiens
Source: PanglaoDB, organ

Members (410):
ABCA13, ABCC2, ACER2, ACO2, ACSM2A, ACSM2B, ACTA2, ACTN1, ADAMTS13, ADAMTS5, ADAMTSL4, ADCY1, ADGRF5, ADGRG1, ADM, AGXT2, AIF1L, AJUBA, AK4, AKAP12, ALPL, AMOTL2, ANGPT2, ANGPTL2, AOAH, AP1S3, APELA, APOE, AQP1, AQP2, AQP3, AQP4, AQP6, ARC, ARHGAP24, ARID5A, ARID5B, ARVCF, ASL, ASS1, ATP5MK, ATP6V0D2, ATP6V1B1, ATP6V1C2, ATP6V1G3, AVPR1A, AVPR2, BCAM, CACNG5, CALB1
CALCRL, CALD1, CCN2, CCR7, CD2AP, CD40, CD80, CDC42BPB, CDH13, CDH16, CDH6, CDKN1C, CDKN3, CDO1, CELSR2, CITED1, CLCNKA, CLCNKB, CLDN10, CLDN16, CLDN19, CLDN2, CLDN4, CLDN8, CLIC5, CLTRN, CNN1, COL18A1, COL4A3, COL4A4, COL4A5, CORO2B, COX4I2, CRB2, CRYL1, CSTB, CTNNAL1, CTNNB1, CWH43, CXCL1, CYP2E1, CYP4B1, DACH1, DEFB1, DES, DKK1, DMRT2, DOCK1, DOCK5, DPP4
DRAM1, DYRK1A, ECM1, EFNB1, EGF, EHD4, EMC2, EMC7, EMILIN1, EMX1, ENC1, ENPEP, ENPP5, EPB41L5, ETF1, EYA1, FABP4, FAH, FAT1, FBP1, FGA, FGF1, FILIP1L, FLNA, FN1, FOLR1, FOXC1, FOXC2, FOXD1, FOXI1, FUT9, FXYD2, FXYD4, FZD1, FZD7, G6PC1, GATA3, GC, GCDH, GCLC, GEM, GHR, GLYAT, GNG13, GOLIM4, GPRC5A, GPRC5B, GSTA2, GSTT1, GSTZ1
HAAO, HEPACAM2, HES1, HEY2, HGD, HNF4A, HOPX, HOXD8, HSD11B1, HSD11B2, HSPB8, IGF1, ILDR2, INSRR, IQGAP2, IRX2, ITGA3, ITGA8, ITGAV, ITGB5, JAG1, KANK1, KCNE1, KCNJ1, KCNJ16, KCNT1, KHK, KL, KLHL3, KLK1, L1CAM, LAMA3, LAMB2, LARP1B, LATS2, LCN2, LEF1, LGALS3, LHX1, LIPG, LMX1B, LOXL2, LRP2, LRP5, LRRC49, LRRC66, LUC7L2, MAFB, MAGI2, MAP3K20
MAPT, MEF2C, MERTK, MET, MIB1, MIOX, MRC1, MYH11, MYL9, MYO1D, MYO1E, MYOC, NAPSA, NCOA2, NEBL, NEK6, NIPSNAP2, NKAIN4, NLRP3, NME4, NOCT, NOSTRIN, NOX4, NPHS1, NPHS2, NPNT, NPR1, NPR3, NR3C2, NR4A2, NRGN, O88575, OGDH, OGT, OPTN, OSGIN1, OSR1, OXGR1, P06281, P21300, P2RY14, PARD3B, PARM1, PARVB, PAWR, PAX2, PCK1, PCSK9, PDE3A, PDGFB
PDGFRB, PDZK1, PDZK1IP1, PELI2, PER3, PGAM2, PHACTR1, PIP4K2C, PKHD1, PLA2G7, PLA2R1, PLAU, PLCE1, PLEKHH2, PLOD2, PML, PODXL, PPIC, PPP1R1B, PROS1, PTGES, PTGS2, PTH1R, PTN, PTPRO, PVALB, Q78JN3, Q8CI85, Q8VCA0, Q99J94, Q9DCY0, Q9JHY4, Q9QYS9, RAB3B, RASD1, RBP4, REN, RGS5, RHBG, RHCG, RHPN1, RNF182, RNF186, ROCK1, SALL1, SCIN, SCNN1A, SCNN1B, SCNN1G, SEC23B
SEMA3E, SEMA3G, SERPINE2, SERPINF2, SFRP2, SGMS2, SH2D4A, SH3BGRL, SH3RF2, SIX2, SLC11A2, SLC12A1, SLC12A3, SLC13A1, SLC13A3, SLC14A2, SLC16A7, SLC16A9, SLC17A1, SLC17A3, SLC22A1, SLC22A12, SLC22A13, SLC22A6, SLC22A7, SLC22A8, SLC23A3, SLC26A11, SLC26A4, SLC2A4, SLC2A9, SLC34A1, SLC36A2, SLC43A2, SLC47A1, SLC4A1, SLC4A4, SLC4A8, SLC5A1, SLC5A12, SLC5A2, SLC5A8, SLC6A18, SLC6A19, SLC7A13, SLC8A1, SLC9A8, SMARCA5, SMARCD3, SMPD1
SNCG, SOD3, SORD, SOSTDC1, SPSB1, SRGAP1, ST14, STC1, SULF1, SYNPO, SYT7, TACSTD2, TBCK, TBX18, TCF21, TDRD5, TEK, TFF3, TFRC, TGFBI, TH, THBS1, THSD7A, THY1, TMEM106A, TMEM117, TMEM178A, TMEM213, TMEM229A, TMEM45B, TMEM50B, TMEM52B, TNNI1, TNS1, TNS2, TOB1, TPM2, TRHDE, TRIB2, TRIP4, TRPM6, TRPM7, TRPV4, TRPV5, TSC22D2, TSPAN1, TSPAN8, TTC36, UMOD, UPB1
UROC1, VDR, VEGFA, WNK1, WNK4, WSB2, WT1, YAP1, ZBTB8A, ZFP91